1,4-anthraquinone
organism not stated, Comparative Toxicogenomics Database, MeSH C416442

Effects on cell and tissue processes:
- 1,4-anthraquinone analog results in increased apoptotic DNA fragmentation, in Cell Line, Tumor (PMID 17912452)
